Curated chemical-gene interactions, Comparative Toxicogenomics Database
Organism: Mus musculus

Effects on cell and tissue processes:
- [bisphenol F affects heterocycle metabolic process] which results in increased abundance of the compound, in Liver (PMID 38685157)

Compound: 2-hydroxypyridine (MeSH C017679)
